ZNF488 (zinc finger protein 488)
Homo sapiens, CollecTRI2

Regulator class: DNA-binding transcription factor
Content: signed links from curated resources and from text mining of abstracts (ExTRI2); counts in brackets are statements of an increase or a decrease

Activated targets (5):
- AKT1 (AKT serine/threonine kinase 1): ExTRI2 (2 up, 0 down); PMID 35111235, 31303793
- MTOR (mechanistic target of rapamycin kinase): ExTRI2; PMID 35111235
- SCD (stearoyl-CoA desaturase): ExTRI2; PMID 37986084
- PTK2 (protein tyrosine kinase 2): ExTRI2; PMID 31303793
- CCND1 (cyclin D1): ExTRI2; PMID 31303793
